ASGR1-mediated recycling of N-acetylgalactosamine-units (Human)
Organism: Homo sapiens
Type: Gene Ontology causal activity model
Gene products: AP2A1, AP2A2, AP2B1, AP2M1, ASGR1

Activities in causal order:
1. pattern recognition receptor activity, enabled by ASGR1 [PMID 29069408]
   input: AP-2 adaptor complex [PMID 1935897]
   occurs in: plasma membrane (part of hepatocyte) [PMID 10734069]
   part of: receptor-mediated endocytosis [PMID 29069408]
   small-molecule activator (+): N-acetyl-D-galactosamine (located in extracellular region)
   directly positively regulates (+) step 2 (AP-2 adaptor complex clathrin-cargo adaptor activity) [PMID 29069408]
2. clathrin-cargo adaptor activity, enabled by AP-2 adaptor complex (made of AP2A1, AP2A2, AP2B1, AP2M1) [PMID 23676497]
   occurs in: plasma membrane [PMID 14530274]
   part of: clathrin-dependent endocytosis [PMID 23676497]
Other statements:
- extracellular region